# yybP-ykoY regulon

Organism: Corynebacterium amycolatum SK46
Source: RegPrecise 3
Regulator type: RNA regulatory element
Size: 1 genes in 1 operons
Method: comparative genomics reconstruction; positions are relative to the first gene's start codon

Regulated operons:
- ykoY. Element: CGGCACACGTGGAGG... at -164 (score 48.9). Genes: ykoY (CORAM0001_0829): Membrane protein TerC, possibly involved in tellurium resistance.

Regulator family: RF00080
Regulog: yybP-ykoY - Corynebacteriaceae
